Organism: Homo sapiens

Receptors in cell-cell communication lists:
1. PTAFR (Platelet-activating factor receptor): listed by MetaLinksDB; metabolite binding; score 410

Ligand: Pinusolide